Synthesis of murine bile acids in mice
Cyp3a11 is not essential for the formation of murine bile acids. Annika Wahlström, et al. Biochem Biophys Rep. 2017 Jul;10:70-75. PMC5614655, F4

Synthesis of murine bile acids in mice. 7-Keto-LCA is an intermediate between CDCA and UDCA produced by bacteria with 7α/β-hydroxysteroid dehydrogenases (7α/βHSDs). 7-Keto-LCA can be converted to CDCA or UDCA by 11β-hydroxysteroid dehydrogenase1 (11βHSD1) in the liver. Our in vitro experiments showed that αMCA and βMCA can be synthesized from CDCA and UDCA, respectively. Further experiments are required to investigate if UDCA can be produced by an alternative pathway and if epimerization between αMCA and βMCA can occur in the liver and/or in the intestine by the gut microbiota.

Automatic matches of the figure's words to Mus musculus gene names (unchecked): Cyp7a1, Cyp2c70, oh, Bmca
